Ptcd3 (MGI:MGI:1917206)
Organism: Mus musculus
Type: Gene Ontology causal activity model

Other statements:
- Ptcd3 (located in mitochondrion) [high throughput direct assay: PMID 18614015]